Organism: Yersinia pestis bv. Antiqua (strain Nepal516)

Sub-pathway: heme O from protoheme
Step 1 of 1: Protoheme IX farnesyltransferase, gene cyoE (YPN_0923), UniProt Q1CL75, EC 2.5.1.141
  heme b + (2E,6E)-farnesyl diphosphate + H2O = Fe(II)-heme o + diphosphate [RHEA:28070]
  Location: Cell inner membrane; Multi-pass membrane protein
  Function: Converts heme B (protoheme IX) to heme O by substitution of the vinyl group on carbon 2 of heme B porphyrin ring with a hydroxyethyl farnesyl side group.
  Evidence for the pathway: by sequence model

Pathway: heme O biosynthesis (porphyrin-containing compound metabolism) in Yersinia pestis bv. Antiqua (strain Nepal516).
